Diclofenac
Cavia porcellus, Comparative Toxicogenomics Database, MeSH D004008

Diclofenac results in increased expression of mRNA:
- DDIT3 (PMID 15131590)
